GNL3 (Homo sapiens): relations recorded in Comparative Toxicogenomics Database
Pathway Commons computed the links between genes from records about chemicals. Many just mean that two genes share a chemical or a treatment in the cited papers.

GNL3 has its expression controlled by FGF2 [PMID 37664457].
GNL3 has its state changed by OGA.
GNL3 is affected by (-)-epigallocatechin 3-gallate [PMID 22079256]; 17beta-estradiol [PMID 31614463]; 2,3,7,8-tetrachlorodibenzodioxine [PMID 19770486, 20106945, 21215274, 21632981]; Arsenic [PMID 25304211]; CGP 52608 [PMID 28238834]; Rosiglitazone [PMID 25572481]; acrolein [PMID 32699268, 32845096]; aflatoxin B1 [PMID 27153756]; all-trans-retinoic acid [PMID 16604517, 23284745, 23724009]; alpha phellandrene [PMID 25075043]; alpha-pinene [PMID 32699268]; aristolochic acid A [PMID 33212167]; benzo[a]pyrene diol epoxide I [PMID 19150397, 20382639]; birabresib [PMID 33806232]; bisphenol A [PMID 29275510, 31601247, 35192832, 37567409]; cobalt dichloride [PMID 19320972]; cyclosporin A [PMID 20106945, 25562108, 27989131]; dicrotophos [PMID 28302478]; diethylstilbestrol [PMID 36621641]; diuron [PMID 35967413]; enzyme inhibitor [PMID 23301498]; ethyl methanesulfonate [PMID 23649840]; formaldehyde [PMID 20655997]; hydrogen peroxide [PMID 20044591]; ivermectin [PMID 32959892].
GNL3 is affected by ketoconazole [PMID 36621641]; methyl methanesulfonate [PMID 23649840]; ozone [PMID 32699268, 32845096, 35430440]; paracetamol [PMID 22230336]; perfluorononanoic acid [PMID 32588087]; perfluorooctanoic acid [PMID 26879310]; phenobarbital [PMID 19159669]; potassium chromate [PMID 22079256]; ribonucleotide; temozolomide [PMID 31758290]; urethane [PMID 28818685]; valproic acid [PMID 19101580, 21427059, 23179753, 25979313, 27188386]; volatile organic compound [PMID 32699268].
GNL3 is in a complex with RORA.